IGHG4: innate immunity interactions
Curated in InnateDB. Organism: Homo sapiens.

- Complex of 3 interactors (physical interaction; IGHG4 dna). electrophoretic mobility supershift assay, PMID 11922943
- STAT6 physically interacts with IGHG4 (physical interaction; IGHG4 dna). electrophoretic mobility supershift assay, B cell, Burkitt lymphoma cell line, PMID 11922943